Organism: Anoxybacillus flavithermus WK1
Source: RegPrecise 3
Regulator type: RNA regulatory element
Size: 3 genes in 1 operons
Method: comparative genomics reconstruction; positions are relative to the first gene's start codon

Regulated operons:
- rplU-ysxB-rpmA. Element: CCGTGCTACAACCGC... at -41 (score 56.7). Genes: rplU (Aflv_0694): LSU ribosomal protein L21p; ysxB (Aflv_0695): FIG139598: Potential ribosomal protein; rpmA (Aflv_0696): LSU ribosomal protein L27p.

Regulon: L21_leader regulon
Biological process: Ribosome biogenesis
Regulator family: RF00559
Regulog: L21_leader - Bacillales
